# MXD1-MLX transcriptional repressor complex
Organism: Homo sapiens
Complex Portal accession: CPX-2519

Transcriptional repressor which recognizes an E box hexanucleotide DNA consensus sequence 5'-CACGTG-3' located within gene promoters. MXD family members contain a short conserved amino acid sequence, which directly interacts with the SIN3A (CPX-3321.CPX-3323) or SIN3B (CPX-3322) histone deacetylase co-repressor complexes which mediate gene silencing.

Properties: The C-terminal basic-helix-loop-helix-leucine zipper domain (bHLHZ region) is important for DNA binding with each component of the complex interacting with half of the recognition site. The C-termini of the leucine zipper regions are responsible for heterodimerization.

Gene Ontology: RNA polymerase II transcription repressor complex (GO:0090571); negative regulation of transcription by RNA polymerase II (GO:0000122); RNA polymerase II cis-regulatory region sequence-specific DNA binding (GO:0000978); DNA-binding transcription repressor activity, RNA polymerase II-specific (GO:0001227); nucleus (GO:0005634)

Components:
- MXD1 (Max dimerization protein 1, UniProt Q05195)
- MLX (Max-like protein X, UniProt Q9UH92)

Evidence: biological system reconstruction evidence based on inference from background scientific knowledge used in manual assertion (ECO:0005547)
References: PMID 24384812, PMID 10593926